# Clec2h
Organism: Mus musculus
Protein name: C-type lectin domain family 2 member H

Receptors in cell-cell communication lists:
- Klrb1 (Killer cell lectin-like receptor subfamily B member 1): listed by CellChatDB v2, OmniPath ligrecextra; CLEC signalling; cell-cell contact; PMID 24223577, 29721382, 14990792, 36028489, 26147876, 12858173
- Klrb1b (Killer cell lectin-like receptor subfamily B member 1B allele A): listed by CellChatDB v2, OmniPath ligrecextra; CLEC signalling; cell-cell contact; PMID 24223577, 29721382, 14990792, 36028489, 26147876, 12858173
- Klrb1f (Killer cell lectin-like receptor subfamily B member 1F): listed by CellChatDB v2, OmniPath ligrecextra; CLEC signalling; cell-cell contact; PMID 24223577, 29721382, 14990792, 36028489, 26147876, 12858173
- A0A0N4SUJ4: listed by OmniPath ligrecextra; PMID 24223577, 29721382, 14990792, 36028489, 26147876, 12858173
- G3UZI0: listed by OmniPath ligrecextra; PMID 24223577, 29721382, 14990792, 36028489, 26147876, 12858173
- Klrb1a (Killer cell lectin-like receptor subfamily B member 1A): listed by CellChatDB v2; CLEC signalling; cell-cell contact; PMID 24223577
- Klrb1c (Killer cell lectin-like receptor subfamily B member 1C): listed by CellChatDB v2; CLEC signalling; cell-cell contact; PMID 24223577